# AMH mutation
KEGG variant 268v1, Homo sapiens
Type: Loss of function
Gene: AMH  anti-Mullerian hormone

Variations:
mutations; OmimVar: 600957

Networks:
TGFB signaling (nt06507)

Diseases:
Persistent Mullerian duct syndrome (H00609)

References:
Josso N et al. AMH and AMH receptor defects in persistent Mullerian duct syndrome. Hum Reprod Update 11:351-6 (2005) PMID:15878900
